Signalling family: KLK signalling
Organism: Mus musculus
Source: CellChatDB v2

Ligand -> receptor pairs (+ joins subunits):
- Klk6 -> F2r (secreted signaling; PMID 35102281)
- Klk6 -> F2rl1 (secreted signaling; PMID 35102281)
- Klk5 -> F2rl1 (secreted signaling; PMID 35102281, 33543017)
- Klk4 -> F2r (secreted signaling; PMID 35102281)
- Klk1 -> F2r (secreted signaling; PMID 35102281, 33543017)
- Klk14 -> F2r (secreted signaling; PMID 35102281)
- Klk4 -> F2rl1 (secreted signaling; PMID 35102281)
- Klk14 -> F2rl1 (secreted signaling; PMID 35102281)
- Klk7 -> F2rl1 (secreted signaling; PMID 33543017)
- Klk8 -> F2r (secreted signaling; PMID 34552064)

Ligand-side genes: Klk1 (Kallikrein-1); Klk14 (Kallikrein-14); Klk4 (Kallikrein-4); Klk5; Klk6; Klk7 (Kallikrein-7); Klk8 (Kallikrein-8)
Receptor genes: F2r (Proteinase-activated receptor 1); F2rl1 (Proteinase-activated receptor 2)